Organism: Mus musculus
Source: CORUM 5.0

Subunits:
Cbll1
Virma
Wtap
Zc3h13

Complex: Cbll1-Virma-Wtap-Zc3h13 complex